# 1-Dodecanoyl-sn-glycerol
KEGG compound C13854

Properties:
Formula: C15H30O4
Exact mass: 274.2144
Mol weight: 274.40

Classification:
Lipids > GL  Glycerolipids > GL01 Monoradylglycerols > GL0101 Monoacylglycerols

Cross-references:
PubChem: 854099
ChEBI: 75529
LIPIDMAPS: LMGL01010008
NIKKAJI: J53.671G
